Reaction: Fe(3+) [side 1] + H(+) [side 2] + ADP [side 2] + phosphate [side 2] = Fe(3+) [side 2] + ATP [side 2] + H2O [side 2]
Mass and charge balanced. Transport between compartments.
Compounds:
- Fe(3+) (MNXM1370984; chebi:29034), Fe, charge 3, SMILES [Fe+3]
- H(+) (MNXM1; mnx:PROTON), H, charge 1, SMILES [H+]
- ADP (MNXM40333; chebi:456216), C10H12N5O10P2, charge -3, SMILES NC1=NC=NC2=C1N=CN2[C@@H]1O[C@H](COP(=O)([O-])OP(=O)([O-])[O-])[C@@H](O)[C@H]1O
- phosphate (MNXM9; chebi:43474), HO4P, charge -2, SMILES [H]OP(=O)([O-])[O-]
- ATP (MNXM3; chebi:30616), C10H12N5O13P3, charge -4, SMILES NC1=NC=NC2=C1N=CN2[C@@H]1O[C@H](COP(=O)([O-])OP(=O)([O-])OP(=O)([O-])[O-])[C@@H](O)[C@H]1O
- H2O (WATER; mnx:WATER), H2O, charge 0, SMILES [H]O[H]

The same reaction in each source database:
- BiGG: ADP C10H12N5O10P2 [cytosol] + H+ [cytosol] + Phosphate [cytosol] + Iron (Fe3+) [chloroplast] = ATP C10H12N5O13P3 [cytosol] + Iron (Fe3+) [cytosol] + H2O H2O [cytosol]
- ModelSEED: H2O [inside] + ATP [inside] + Fe+3 [inside] = ADP [inside] + Phosphate [inside] + H+ [inside] + Fe+3 [outside]

Names: Ferric iron transport (ABC-type), chloroplast; ferric iron transport (ABC-type), chloroplast; R_FE3abch; ferric iron transport (ABC-type)
EC numbers: 3.6.3.30 (Transferred entry: 7.2.2.7)
Source identifiers: BiGG FE3abch, ModelSEED rxn34370
MetaNetX MNXR99526
